carfilzomib
Rattus norvegicus, Comparative Toxicogenomics Database, MeSH C524865

Carfilzomib results in increased secretion of protein:
- Ckm, Got1, Ldha (PMID 27785949)

Carfilzomib results in increased expression of mRNA:
- Mapk1, Mapk8, Rela (PMID 27785949)

Carfilzomib results in increased activity of protein:
- Casp3 (PMID 27785949)

Carfilzomib results in decreased activity of protein:
- Cat (PMID 27785949)

Carfilzomib results in decreased expression of protein:
- Nfkbia (PMID 27785949)

Interactions in context:
- carfilzomib inhibits the reaction [Diethylnitrosamine results in increased expression of AFP protein] (PMID 24632418)
- apremilast inhibits the reaction [carfilzomib results in increased activity of CASP3 protein] (PMID 27785949)
- apremilast inhibits the reaction [carfilzomib results in increased secretion of CKM protein] (PMID 27785949)
- apremilast inhibits the reaction [carfilzomib results in increased secretion of GOT1 protein] (PMID 27785949)
- apremilast inhibits the reaction [carfilzomib results in increased secretion of LDHA protein] (PMID 27785949)
- apremilast inhibits the reaction [carfilzomib results in increased expression of MAPK1 mRNA] (PMID 27785949)
- apremilast inhibits the reaction [carfilzomib results in increased expression of MAPK8 mRNA] (PMID 27785949)
- carfilzomib inhibits the reaction [Diethylnitrosamine results in increased expression of MMP2 protein] (PMID 24632418)
- apremilast inhibits the reaction [carfilzomib results in decreased expression of NFKBIA protein] (PMID 27785949)
- apremilast inhibits the reaction [carfilzomib results in increased expression of RELA mRNA] (PMID 27785949)
- carfilzomib inhibits the reaction [Diethylnitrosamine results in increased expression of TIMP1 protein] (PMID 24632418)

Effects on cell and tissue processes:
- apremilast inhibits the reaction [carfilzomib results in increased glutathione catabolic process], in Heart (PMID 27785949)
- carfilzomib results in increased glutathione catabolic process, in Heart (PMID 27785949)
- carfilzomib results in increased positive regulation of cell death, in Pituitary Gland, Cell Line, Tumor (PMID 31566444)
- carfilzomib inhibits the reaction [Triiodothyronine results in increased positive regulation of DNA-binding transcription factor activity], in Pituitary Gland, Cell Line, Tumor (PMID 31566444)
